Biotin biosynthesis in Rhodopseudomonas palustris (strain TIE-1)

Class: Cofactor biosynthesis

Sub-pathway: biotin from 7,8-diaminononanoate
Step 1 of 2: ATP-dependent dethiobiotin synthetase BioD, gene bioD (Rpal_3319), UniProt B3Q7Q5, EC 6.3.3.3
  (7R,8S)-7,8-diammoniononanoate + CO2 + ATP = (4R,5S)-dethiobiotin + ADP + phosphate + 3 H(+) [RHEA:15805]
  Cofactors: Mg(2+)
  Location: Cytoplasm
  Evidence for the pathway: by sequence model
Step 2 of 2: Biotin synthase, gene bioB (Rpal_2257), UniProt B3QCX3, EC 2.8.1.6
  (4R,5S)-dethiobiotin + (sulfur carrier)-SH + 2 reduced [2Fe-2S]-[ferredoxin] + 2 S-adenosyl-L-methionine = (sulfur carrier)-H + biotin + 2 5'-deoxyadenosine + 2 L-methionine + 2 oxidized [2Fe-2S]-[ferredoxin] [RHEA:22060]
  Cofactors: [4Fe-4S] cluster, [2Fe-2S] cluster
  Evidence for the pathway: by sequence model
